# The Phosphate:Na+ Symporter (PNaS) Family (TC 2.A.58)

Transporter Classification Database family. Class 2: Electrochemical Potential-driven Transporters; subclass 2.A: Porters (uniporters, symporters, antiporters). 16 transport systems.

2.A.58.1.1  Renal Na+-dependent phosphate transport protein 2 (NPT2). Catalyzes 3Na+:1Pi symport (Ghezzi et al., 2009).
  Example: NPT2 of Rattus norvegicus (Q60825) [Animals]
  Substrates: sodium(1+), phosphate(3-)
  Protein: Slc34a1 (Q06496) - Sodium-dependent phosphate transport protein 2A - Rattus norvegicus (Rat) - 12 TMS - Membrane / Multi-pass membrane protein
  PMIDs: 8327470, 15489334, 8691716, 9058191, 9465116, 10198426, 10370077, 10926678
  Pfam: PF02690

2.A.58.1.2  Na+-dependent phosphate transporter, NptA (Lebens et al. 2002).
  Example: NptA of Vibrio cholerae [Bacteria]
  Substrates: sodium(1+), phosphate(3-)
  Protein: O87918 - NptA aka VC0676 - Vibrio cholerae - 8 TMS - Membrane / Multi-pass membrane protein
  PMIDs: 10952301
  Pfam: PF02690

2.A.58.1.3  Renal Na+/phosphate electroneutral symporter, NPTIIc, NPT2a or NaPi-IIc; responsible for hypophosphatemic hypercalciuric nephrolithiasis associated with rickets (Stechman et al., 2007). Catalyzes 2Na+:1Pi symport (Ghezzi et al., 2009). Interacts functionally with CFTR (Bakouh et al., 2012). Also interacts with PDZ1 but not PDZ2 of NHERF1 (Mamonova et al. 2015). Pathogenic variants in the SLC34A1 and SLC34A3 genes, encoding sodium-phosphate cotransporters 2a (NPT2a) and 2c (NPT2c), are linked to rare phosphate-wasting disorders. Brunkhorst et al. (2024) explore the clinical presentations, biochemical profiles, and treatment outcomes of this condition (Brunkhorst et al. 2025). Renal Pi transporters are regulated, may provide novel drug targets for prevention or treatment of hyperphosphatemia, and contribute to the genetic risk to develop kidney stones and CKD (Wagner et al. 2025).
  Example: SLC34A3 of Homo sapiens [Animals]
  Substrates: sodium(1+), phosphate(3-)
  Protein: SLC34A3 (Q8N130) - Sodium-dependent phosphate transport protein 2C - Homo sapiens (Human) - 11 TMS - Membrane / Multi-pass membrane protein
  OMIM: 241530, 609826
  PMIDs: 11880379, 14702039, 15164053, 16358214, 16358215
  Pfam: PF02690

2.A.58.1.4  Sodium-dependent phosphate transport protein 2B (Na+:phosphate symporter 2b) (NaPi-2B or NaPi2b) (Sodium/phosphate cotransporter 2B) (Na+/Pi cotransporter 2B) (NaPi-2b) (Solute carrier family 34 member 2). The membrane potential and cation interactions induce large-scale structural rearrangements of the protein (Patti et al. 2016). It may be involved in actively transporting phosphate into cells as the main phosphate transport protein in the intestinal brush border membrane. It may also play a role in the synthesis of surfactant in lung alveoli, and in the pathogenesis of pulmonary alveolar microlithiasis (PAM), a rare, autosomal recessive lung disorder associated with progressive accumulation of calcium phosphate microliths (Saito et al. 2015). NaPi2b may be a possible target for delivery of cytotoxic agents via antibody-drug conjugate models for some patients with lung adenocarcinoma (Heynemann et al. 2021). SLC34A2 promotes cancer proliferation and cell cycle progression by targeting TMPRSS3 in colorectal cancer (Yang et al. 2022). The genetic variant spectrum of SLC34A2 in pulmonary alveolar microlithiasis has been reviewed (Jönsson et al. 2023).
  Example: SLC34A2 of Homo sapiens [Animals]
  Protein: SLC34A2 (O95436) - Sodium-dependent phosphate transport protein 2B - Homo sapiens (Human) - 12 TMS - Membrane / Multi-pass membrane protein
  PMIDs: 10329428, 10610722, 15815621, 15489334, 11171583, 14702039, 12661006, 16960801
  Pfam: PF02690

2.A.58.1.5  Sodium-dependent phosphate transport protein 2A (Sodium-phosphate transport protein 2A; Na+-dependent phosphate cotransporter 2A; NaPiIIa; NaPi-3; NaPi-2a) (Solute carrier family 34 member 1; SLC34A1) of 639 aas and 12 TMSs. Structure-function relationships of the first and fourth predicted extracellular linkers of the type IIa Na+/Pi cotransporter have been stidied (Ehnes et al. 2004). It co-transports 3 Na+ with 1 divalent phosphate anion. There are 3 Na+ binding sites, N1 (binds Na+ or Li+), N2 and N3, (both of which are Na+-specific); residues comprising N1 have been identified (Fenollar-Ferrer et al. 2015). Glucocorticoid-induced acute diuresis in rats is due to reduced renal expression of sodium-dependent cotransporter genes (Zhao et al. 2024). Glucocorticoids, including dexamethasone (Dex) and prednisolone (PSL), acutely induced diuresis. Dex significantly increased the urinary excretion of sodium, potassium, chloride, glucose, and inorganic phosphorus by increasing expression of the Na+-dependent transporter genes (Zhao et al. 2024). Renal Pi transporters are regulated, may provide novel drug targets for prevention or treatment of hyperphosphatemia, and contribute to the genetic risk to develop kidney stones and CKD (Wagner et al. 2025).
  Example: SLC34A1 of Homo sapiens [Animals]
  Substrates: lithium(1+), sodium(1+), phosphate(3-)
  Protein: SLC34A1 (Q06495) - Sodium-dependent phosphate transport protein 2A - Homo sapiens (Human) - 12 TMS - Membrane / Multi-pass membrane protein
  PMIDs: 8327470, 14702039, 15372022, 22506049, 12324554, 20335586
  Pfam: PF02690

2.A.58.1.6  Sodium-dependent phosphate transporter, NaPi-IIA. The stoichiometry is probably 3 Na+ to 1 phosphate molecules. Orthologous to 2.A.58.1.4. Predicted to have 12 TMSs with both the N- and C-termini intracellular (Radanovic et al. 2006). The Km for phosphate is 80 μM (Zhifeng et al. 2012).
  Example: NaPi-IIB of Sus scrofa [Animals]
  Substrates: sodium(1+), phosphate(3-)
  Protein: SLC34A2 (H2EJJ3) - Type IIb Na-dependent phosphate cotransporter - Sus scrofa (Pig) - 10 TMS

2.A.58.1.7  Sodium:phosphate cotransporter of 621 aas and 10 TMSs, NaPi-IIb (SLC34a2). The amino acid sequence showed 79.0 and 70.9% sequence identity to the Astyanax mexicanus and Pundamilia nyererei orthologues, respectively. The protein had eight predicted TMSs, with the amino and carboxy termini intracellular (Chen et al. 2016). Three isoforms have been evaluated with respect to the effects of diatary inorganic phosphate and vitamin D in several tisseues have been determined (Chen et al. 2017).
  Example: NaPi-IIb of Tachysurus fulvidraco (Yellow catfish) (Pimelodus fulvidraco)
  Substrates: inorganic phosphate
  Protein: E1AW23 - NaPi-IIb cotransporter protein - Tachysurus fulvidraco (Yellow catfish) - 10 TMS

2.A.58.1.8  Sodium-dependent phosphate cotransporterSLC34 Na+:Pi symporter of 350 aas and 10 TMSs.
  Example: NptA of Algoriphagus ornithinivorans
  Substrates: sodium(1+), phosphate(3-)
  Protein: SFO07861.1 - solute carrier family 34 (sodium-dependent phosphate cotransporter) - Algoriphagus ornithinivorans - 10 TMS

2.A.58.1.9  Uncharacterized protein of 370 aas and 9 TMSs
  Example: UP of Salinarchaeum sp. Harcht-Bsk1
  Protein: R4VUJ8 - Uncharacterized protein - Salinarchaeum sp. Harcht-Bsk1 - 9 TMS

2.A.58.2.1  Inorganic phosphate transporter, YjbB. May be able to catalyze both uptake and efflux (Motomura et al. 2011; Ebert et al. 2013).
  Example: YjbB of E. coli (P0AF43) [Bacteria]
  Substrates: phosphate(3-)
  Protein: yjbB (P0AF43) - Putative inorganic phosphate export protein YjbB - Escherichia coli (strain K12) - 9 TMS - Cell membrane / Multi-pass membrane protein
  PMIDs: 8265357, 9278503, 16738553
  Pfam: PF02690

2.A.58.2.2  8 TMS NaPi co-transporter with a PhoU C-terminal domain
  Example: NaPi transporter of Fusobacterium nucleatum [Fusobacteria]
  Substrates: sodium(1+), phosphate(3-)
  Protein: M7AKZ4 - Sodium-dependent phosphate transporter - Fusobacterium nucleatum CC53 - 8 TMS

2.A.58.2.3  NaPi cotransporter with 8 TMSs and a C-terminal PhoU domain
  Example: NaPi transporter of Natranaeoblius thermophilus [Firmicutes]
  Substrates: sodium(1+), phosphate(3-)
  Protein: B2A3B7 - Na/Pi-cotransporter family protein/PhoU family protein - Natranaerobius thermophilus (strain ATCC BAA-1301 / DSM 18059 / JW/NM-WN-LF) - 8 TMS

2.A.58.2.4  Na+/Pi cotransporter of 616 aas (Ebert et al. 2013).
  Example: Phosphate transporter of Dinoroseobacter shibae [Proteobacteria]
  Substrates: sodium(1+), phosphate(3-)
  Protein: A8LPG6 - Na+/Pi-cotransporter - Dinoroseobacter shibae (strain DFL 12) - 11 TMS

2.A.58.2.5  YqeW, putative inorganic phosphate up take transporter of 307 aas and 8 TMSs.
  Example: YqeW of Bacillus subtilis
  Protein: yqeW (P54463) - Uncharacterized protein YqeW - Bacillus subtilis (strain 168) - 8 TMS - Cell membrane / Multi-pass membrane protein

2.A.58.2.6  Putative Na+-dependent phosphate symporter of 558 aas and 9 TMSs.
  Example: PNaS family member of Methanocella arvoryzae
  Substrates: sodium(1+), phosphate(3-)
  Protein: RCI_RS06660 (Q0W3W9) - Putative Na(+)/phosphate symporter - Methanocella arvoryzae (strain DSM 22066 / NBRC 105507 / MRE50) - 9 TMS

2.A.58.2.7  Na/Pi cotransporter family protein of 535 aas and 8 TMSs.
  Example: Phosphate transporter of Candidatus Nanohaloarchaeota archaeon
  Protein: RLG13389 - RLG13389.1 Na/Pi cotransporter family protein - Candidatus Nanohaloarchaeota archaeon - 8 TMS